Thrombospondin 5 complex
Organism: Homo sapiens
Complex Portal accession: CPX-1791
Also called: Cartilage oligomeric matrix protein complex; COMP complex
Assembly: Homopentamer

Secreted glycoprotein that functions through its interactions with proteins and proteoglycans, such as collagens, various integrins and fibronectin. May play a role in the structural integrity of cartilage. Acts to stimulate collagen fibrillogenesis, interacting with free collagen I and II molecules, bringing multiple molecules into close proximity, to promote further assembly.

Gene Ontology: thrombospondin complex (GO:1990341); collagen fibril organization (GO:0030199); calcium ion binding (GO:0005509); collagen binding (GO:0005518)

Components:
- COMP (Cartilage oligomeric matrix protein, UniProt P49747), 5 copies

Reactome: R-HSA-2426264
Evidence: biological system reconstruction evidence based on inference from background scientific knowledge used in manual assertion (ECO:0005547)
References: PMID 15094115, PMID 19276170